Data on one enzyme class from the literature (BRENDA) (part 2 of 3)
Reaction: Hydrolysis of -Ala14-/-Leu- in insulin B chain and -Lys413-/-Leu- in Aalpha-chain of fibrinogen

Majumdar, S.; Sarmah, B.; Gogoi, D.; Banerjee, S.; Ghosh, S.; Banarjee, S.; Chattopadhyay, P.; Mukherjee, A. Characterization, mechanism of anticoagulant action, and assessment of therapeutic potential of a fibrinolytic serine protease (Brevithrombolase) purified from Brevibacillus brevis strain FF02B (2014), Biochimie, 103, 50-60.
Organisms: Brevibacillus brevis, Brevibacillus brevis FF02B
Natural substrates and products: Fibrin + H2O -> ? [Brevibacillus brevis, Brevibacillus brevis FF02B]
Substrates and products: bovine plasma fibrinogen + H2O -> ? (marginal hydrolytic activity) [Brevibacillus brevis, Brevibacillus brevis FF02B]; bovine serum gamma-globulin + H2O -> ? (marginal hydrolytic activity) [Brevibacillus brevis]; casein + H2O -> ? (marginal hydrolytic activity) [Brevibacillus brevis, Brevibacillus brevis FF02B]; no activity with plasminogen, N-benzoyl-Pro-Phe-Arg-4-nitroanilide, N-benzoyl-Ile-Glu-Gly-Arg-4-nitroanilide, N-(4-tosyl)-Gly-Pro-Arg-4-nitroanilide, and bovine serum albumin [Brevibacillus brevis, Brevibacillus brevis FF02B]; Nalpha-benzoyl-DL-arginine-4-nitroanilide + H2O -> Nalpha-benzoyl-DL-arginine + 4-nitroaniline (marginal hydrolytic activity) [Brevibacillus brevis, Brevibacillus brevis FF02B]
Inhibitors (-): 4-bromophenacyl bromide (78.5% residual activity at 2 mM) [Brevibacillus brevis]; disodium-EDTA (21.1% residual activity at 4 mM) [Brevibacillus brevis]; dithiothreitol (92.8% residual activity at 4 mM) [Brevibacillus brevis]; iodoacetamide (49.9% residual activity at 4 mM) [Brevibacillus brevis]; N-4-tosyl-phenylalanyl chloromethyl ketone (16.5% residual activity at 0.1 mM) [Brevibacillus brevis]; Nalpha-tosyl-L-lysine chloromethylketone (51.5% residual activity at 0.1 mM) [Brevibacillus brevis]; phenylmethylsulfonyl fluoride (52.9% residual activity at 2 mM) [Brevibacillus brevis]
Specific activity: the enzyme shows specific activity of 5.2 units/mg (cell free crude extract) and 64.9 units/mg (after 12.4 fold purification). One unit is defined as microgram of L-tyrosine equivalent liberated per ml per min after 30 min incubation at 37°C [Brevibacillus brevis]
Subunits: monomer (1 * 55000, SDS-PAGE) [Brevibacillus brevis]; monomer (1 * 56043, MALDI-TOF mass spectrometry) [Brevibacillus brevis]
Molecular weight: 55000 Da (1 * 55000, SDS-PAGE) [Brevibacillus brevis]; 56043 Da (1 * 56043, MALDI-TOF mass spectrometry) [Brevibacillus brevis]
pH optimum: 7.4 [Brevibacillus brevis]
Temperature optimum: 37 °C [Brevibacillus brevis]
Purification: ammonium sulfate precipitation, Hi Prep phenyl column chromatography, and Superdex 75 gel filtration [Brevibacillus brevis]
Application: medicine (the enzyme has therapeutic potential in peptide-based cardiovascular drug development) [Brevibacillus brevis]

Choi, J.; Sapkota, K.; Kim, S.; Kim, S. Starase: A bi-functional fibrinolytic protease from hepatic caeca of Asterina pectinifera displays antithrombotic potential (2014), Biochimie, 105, 45-57.
Organisms: Patiria pectinifera
Natural substrates and products: fibrinogen + H2O -> fibrin + ? (the alpha-chain is rapidly hydrolyzed and the beta-chain is partially digested by 10 ng of starase. With an increase in starase concentration to 120 ng, the gamma-chain is partially degraded, but all the alpha-, beta- and gamma-chains of fibrinogen are completely cleaved by 250 ng and higher concentration of starase); plasminogen + H2O -> plasmin + ?
Substrates and products: bovine albumin + H2O -> ?; bovine gamma-globulin + H2O -> ?; D-Val-Leu-Lys-4-nitroanilide + H2O -> D-Val-Leu-Lys + 4-nitroaniline (highest activity); extracellular matrix component type VII collagen -> ?; factor Xa + H2O -> ?; the enzyme shows weak amidolytic activity for the substrates Z-D-Arg-Gly-Arg-4-nitroanilide and D-Phe-Pip-Arg-4-nitroanilide; pyroGlu-Gly-Arg-4-nitroanilide + H2O -> pyroGlu-Gly-Arg + 4-nitroaniline; thrombin + H2O -> ?
Metals and ions: the enzyme activity is not influenced by Mn2+, Cu2+, Ca2+, Mg2+, Co2+, Zn2+, and Fe2+
Inhibitors (-): 4-amidinophenylmethylsulfonyl fluoride (5% residual activity at 2 mM); not inhibited by EDTA and EGTA; phenylmethylsulfonyl fluoride (4% residual activity at 2 mM)
KM: 1.37 mM for D-Val-Leu-Lys-4-nitroanilide (at pH 7.4 and 37°C)
Source tissue: hepatic cecum
Subunits: monomer (1 * 48000, SDS-PAGE)
Molecular weight: 48000 Da (1 * 48000, SDS-PAGE)
pH optimum: 8
Temperature optimum: 50 °C
Storage: -20°C, 20 mM Tris-HCl buffer, 3 months, 3% loss of enzyme activity; 4°C, 20 mM Tris-HCl buffer, 3 months, 5% loss of enzyme activity
Purification: DEAE-Sepharose CL6B column chromatography, Sepharose CL4B column chromatography, and Mono Q HR column chromatography
Application: medicine (starase has the potential to be a potent thrombolytic agent due to its bi-functional properties (containing both direct-acting and plasminogen-activating activities) and lack of hemorrhagic activity)

Bi, Q.; Han, B.; Liu, W.; Feng, Y.; Jiang, Z. UFEIII, a fibrinolytic protease from the marine invertebrate, Urechis unicinctus (2013), Biotechnol. Lett., 35, 1115-1120.
Organisms: Urechis unicinctus
Natural substrates and products: fibrinogen + H2O -> fibrin + ?; plasminogen + H2O -> plasmin + ?
Substrates and products: azocasein + H2O -> ?; the enzyme was devoid of hemorrhagic effect; S-2444 + H2O -> pyroGlu-Gly-Arg + 4-nitroaniline (i.e. pyroGlu-Gly-Arg-4-nitroanilide)
Metals and ions: Mg2+ (118% activity at 5 mM); Mn2+ (118% activity at 5 mM); not influenced by Ca2+
Inhibitors (-): Al3+ (29% residual activity at 5 mM); Cu2+ (32% residual activity at 5 mM); EDTA (45% residual activity at 1 mM); EGTA (36% residual activity at 1 mM); Fe2+ (70% residual activity at 5 mM); Fe3+ (36% residual activity at 5 mM); phenylmethylsulfonyl fluoride (28% residual activity at 4 mM); protein SBTI (26% residual activity at 4 mM); Zn2+ (42% residual activity at 5 mM)
Subunits: monomer (1 * 20800, SDS-PAGE)
Molecular weight: 20800 Da (1 * 20800, SDS-PAGE)
pH optimum: 8.5 (at approximately 55°C)
pH range: 6-10 (more than 50% activity between pH 6.0 and 10.0)
Temperature optimum: 55-60 °C
Thermal stability: 30-60 °C (the enzyme remains stable between 30 and 60°C when incubated for 40 min)
Purification: Q-Sepharose column chromatography, Sephacryl S-100 gel filtration, and Sephadex G-50 gel filtration

Bajaj, B.; Singh, S.; Khullar, M.; Singh, K.; Bhardwaj, S. Optimization of fibrinolytic protease production from Bacillus subtilis I-2 using agro-residues (2014), Braz. Arch. Biol. Technol., 57, 653-662.
Organisms: Bacillus subtilis, Bacillus subtilis I-2
Natural substrates and products: fibrinogen + H2O -> fibrin + ? [Bacillus subtilis, Bacillus subtilis I-2]
Inhibitors (-): Aprotinin (strong inhibition) [Bacillus subtilis]; Ca2+ (strong inhibition) [Bacillus subtilis]; Co2+ (strong inhibition) [Bacillus subtilis]; Cu2+ (strong inhibition) [Bacillus subtilis]; EDTA (strong inhibition) [Bacillus subtilis]; EGTA (strong inhibition) [Bacillus subtilis]; Fe2+ (slight inhibition) [Bacillus subtilis]; Mg2+ (strong inhibition) [Bacillus subtilis]; Mn2+ (strong inhibition) [Bacillus subtilis]; Zn2+ (strong inhibition) [Bacillus subtilis]
Expression: up-regulated (soybean meal supports maximum protease production, followed by malt extract, cotton cake, gelatin and beef extract) [Bacillus subtilis]
Subunits: x * 42000, the enzyme exists in three isoforms of 42000, 48000 and 60000 Da, SDS-PAGE [Bacillus subtilis]; x * 48000, the enzyme exists in three isoforms of 42000, 48000 and 60000 Da, SDS-PAGE [Bacillus subtilis]; x * 60000, the enzyme exists in three isoforms of 42000, 48000 and 60000 Da, SDS-PAGE [Bacillus subtilis]
Molecular weight: 42000 Da (x * 42000, the enzyme exists in three isoforms of 42000, 48000 and 60000 Da, SDS-PAGE) [Bacillus subtilis]; 48000 Da (x * 48000, the enzyme exists in three isoforms of 42000, 48000 and 60000 Da, SDS-PAGE) [Bacillus subtilis]; 60000 Da (x * 60000, the enzyme exists in three isoforms of 42000, 48000 and 60000 Da, SDS-PAGE) [Bacillus subtilis]
pH optimum: 8 [Bacillus subtilis]
pH range: 5-10 (considerable activity is observed at pH 10.0 (84.4%). The enzyme exhibits poorer activity in the acidic pH 5.0-6.0 (53-64%)) [Bacillus subtilis]
Temperature optimum: 50 °C [Bacillus subtilis]
Temperature range: 40-60 °C (considerable activity is observed at 60°C (88.6%) and at 40°C (68.6%)) [Bacillus subtilis]
pH stability: 7-10 (after 60 min incubation the enzyme possesses remarkable stability at pH 7.0-10.0 (98.5-100%). In the acidic pH (5.0-6.0), the enzyme retains 77 and 85% activity, respectively) [Bacillus subtilis]
Thermal stability: 30-50 °C (the enzyme is quite stable at 30-50°C for 60 min, but at 60°C and above activity decreases drastically) [Bacillus subtilis]
Purification: ammonium sulfate precipitation and DEAE-Sephadex gel filtration [Bacillus subtilis]

Silva, G.; Bezerra, R.; Teixeira, J.; Porto, T.; Lima-Filho, J.; Porto, A. Fibrinolytic protease production by new Streptomyces sp. DPUA 1576 from Amazon lichens (2015), Electron. J. Biotechnol., 18, 16-19.
Organisms: Streptomyces sp.
Natural substrates and products: fibrinogen + H2O -> fibrin + ?; plasminogen + H2O -> plasmin + ?
Substrates and products: azocasein + H2O -> ?
Expression: up-regulated (the optimal conditions to obtain high protease production are 1.26% soybean flour and 1.23% glucose concentration)

Bagchi, S.; Sondhia, S.; Agrawal, M.; Banerjee, S. An angiotensin-converting enzyme-inhibitory metabolite with partial structure of microginin in a cyanobacterium Anabaena fertilissima CCC597, producing fibrinolytic protease (2016), J. Appl. Phycol., 28, 177-180.
Organisms: Trichormus fertilissimus

Taneja, K.; Bajaj, B.; Kumar, S.; Dilbaghi, N. Production, purification and characterization of fibrinolytic enzyme from Serratia sp. KG-2-1 using optimized media (2017), 3 Biotech, 7, 184 .
Organisms: Serratia sp. KG-2-1
Natural substrates and products: fibrinogen + H2O -> fibrin + ?; low molecular weight kininogen + H2O -> kallidin + ?
Metals and ions: Ba2+ (about 170% activity at 2 mM); Cu2+ (about 110% activity at 2 mM); Hg2+ (about 150% activity at 2 mM); K+ (about 125% activity at 2 mM); Mn2+ (about 140% activity at 2 mM); Na+ (about 125% activity at 2 mM)
Activators (+): acetic acid (about 200% activity at 2 mM); acetone (about 310% activity at 2 mM); DMSO (about 140% activity at 2 mM); glycerol (about 170% activity at 2 mM); Isopropanol (about 140% activity at 2 mM); SDS (about 250% activity at 2 mM); Tween 20 (about 240% activity at 2 mM)
Inhibitors (-): 1,10-phenanthroline (17.48% residual activity at 2 mM); 2-mercaptoethanol (about 10% residual activity at 2 mM); acetaldehyde (about 3% activity at 2 mM); Al3+ (about 65% residual activity at 2 mM); Ca2+ (about 30% residual activity at 2 mM); CTAB (about 75% residual activity at 2 mM); EDTA (16.51% residual activity at 2 mM); ethanol (about 90% residual activity at 2 mM); Fe3+ (about 40% residual activity at 2 mM); Glutaraldehyde (about 5% residual activity at 2 mM); iodoacetate (17.08% residual activity at 2 mM); methanol (about 95% residual activity at 2 mM); Mg2+ (about 70% residual activity at 2 mM); n-butanol (about 75% residual activity at 2 mM); phenylmethyl sulfonyl fluoride (about 90% residual activity at 2 mM); Zn2+ (about 80% residual activity at 2 mM)
Subunits: x * 52000, SDS-PAGE
pH optimum: 8
pH range: 7-10 (highly active between pH 7.0 and 10.0)
Temperature optimum: 40 °C
Temperature range: 50-60 °C (maximum enzyme activity at 40°C (100%) then decreases gradually with relative activity of 69.28 and 67.75% at 50 and 60°C, respectively)
pH stability: 6-12 (the purified enzyme shows higher stability between pH 6.0-8.0 retaining more than 90% of its activity while it retains 87.22 and 74.23% of its activity at pH 5.0 and 9.0, respectively. With further increase in pH 18% residual activity is observed at pH 12.0)
Thermal stability: 10-30 °C (the enzyme shows relatively high stability between 10-30°C retaining 94.87, 94.83 and 99.79% of activity at respective temperatures while at higher temperature activity decreases)
Purification: ammonium sulfate precipitation and DEAE-Sephadex gel filtration

Silva, G.; Bezerra, R.; Teixeira, J.; Silva, F.; Correia, J.; Porto, T.; Lima-Filho, J.; Porto, A. Screening, production and biochemical characterization of a new fibrinolytic enzyme produced by Streptomyces sp. (Streptomycetaceae) isolated from Amazonian lichens (2016), Acta Amaz., 46, 301-310 .
Organisms: Streptomyces sp. DPUA 1576
Substrates and products: azocasein + H2O -> ?; Fibrin + H2O -> ?; fibrinogen + H2O -> fibrin + ?
Metals and ions: not influenced by Mn2+; Na+ (the activity of protease is slightly enhanced (to 106%) by the presence of Na+ ions)
Inhibitors (-): Ca2+ (88.8% residual activity at 1 mM); Co2+ (60.8% residual activity at 1 mM); Cu2+ (34.2% residual activity at 1 mM); EDTA (39.9% residual activity at 10 mM); Fe2+ (95.3% residual activity at 1 mM); Fe3+ (95.4% residual activity at 1 mM); Mg2+ (94.4% residual activity at 1 mM); not inhibited by iodoacetic acid; pepstatin A (14.6% residual activity at 1 mM); phenylmethylsulfonyl fluoride (25.4% residual activity at 50 mM); Zn2+ (81.4% residual activity at 1 mM)
Subunits: x * 39000, SDS-PAGE
pH optimum: 7.5 (optimum pH for the fibrinolytic activity)
pH range: 7-8 (the enzyme activity decreases rapidly at levels below pH 7.0 and above pH 8.0)
Temperature optimum: 45 °C (highest fibrinolytic activity)
Temperature range: 25-75 °C (highest protease activity between 35 and 55°C. The relative activities at 25°C and 75°C are 59% and 49%, respectively)
pH stability: 5.8-9.2 (protease and fibrinolytic activities are stable during 6 h, at a pH ranging from 6.8 to 8.4 and 5.8 to 9.2, respectively)
Thermal stability: 25-75 °C (the enzyme is stable during 120 min at 25 and 35°C and shows 98, 100, and 59% residual activity at 25, 35 and 45°C, respectively. The enzyme in the crude extract loses its activity after 60 min between 55 and 75°C)

Xiao, P.; Yao, S.; Liu, J.; Miao, Y.; Wang, Y. Enhanced production of fibrinolytic enzyme from Bacillus amyloliquefaciens CGMCC 7380 using broad bean (Vicia faba L.) as substrate (2015), Adv. J. Food Sci. Technol., 9, 832-839 .
Organisms: Bacillus amyloliquefaciens, Bacillus amyloliquefaciens CGMCC 7380
Substrates and products: bovine fibrinogen + H2O -> fibrin + ? [Bacillus amyloliquefaciens, Bacillus amyloliquefaciens CGMCC 7380]; broad bean flour + H2O -> ? [Bacillus amyloliquefaciens, Bacillus amyloliquefaciens CGMCC 7380]; casein + H2O -> ? [Bacillus amyloliquefaciens, Bacillus amyloliquefaciens CGMCC 7380]; Fibrin + H2O -> ? (the enzyme can catalyze fibrin clot lysis effectively) [Bacillus amyloliquefaciens, Bacillus amyloliquefaciens CGMCC 7380]
Application: medicine (the enzyme is used as thrombolytic drug) [Bacillus amyloliquefaciens]

Meshram, V.; Saxena, S.; Paul, K.; Gupta, M.; Kapoor, N. Production, purification and characterisation of a potential fibrinolytic protease from endophytic Xylaria curta by solid substrate fermentation (2017), Appl. Biochem. Biotechnol., 181, 1496-1512 .
Organisms: Xylaria curta
Natural substrates and products: fibrinogen + H2O -> fibrin + ? (the enzyme exhibits cleavage of Aalphaand Bbeta chains of fibrin(ogen) and has no effect on gamma chain)
Substrates and products: azocasein + H2O -> ?; bovine fibrinogen + H2O -> fibrin + ?; the enzyme does not display any detectable hydrolysis of gamma chain of fibrin over a period of 180 min
Metals and ions: Ca2+ (about 105% activity at 2 mM)
Inhibitors (-): 2-mercaptoethanol (about 65% residual activity at 2 mM); Al3+ (about 80% residual activity at 2 mM); Co2+ (about 80% residual activity at 2 mM); Cu2+ (about 55% residual activity at 2 mM); EDTA (complete inhibition at 2 mM); EGTA (complete inhibition at 2 mM); Fe2+ (complete inhibition at 2 mM); K+ (about 80% residual activity at 2 mM); leupeptin (about 75% residual activity at 2 mM); Mg2+ (about 75% residual activity at 2 mM); Mn2+ (about 70% residual activity at 2 mM); Na+ (about 85% residual activity at 2 mM); phenylmethylsulfonyl fluoride (about 70% residual activity at 2 mM); tosyl-phenylalanine chloromethyl ketone (about 80% residual activity at 2 mM); Zn2+ (complete inhibition at 2 mM)
KM: 0.3266 mM for azocasein (at pH 7.8 and 37°C)
Specific activity: specific activity of 9.22 units/mg after 8.37fold purification. One unit is defined as the amount of the enzyme producing acid-soluble material from azocasein to cause an increase in absorbance of 0.001 at 660 nm per min
Subunits: monomer (1 * 33000, SDS-PAGE)
pH optimum: 8
pH range: 5-9 (more than 60% activity between pH 5.0 and 9.0, about 40% activity at pH 10.0, no activity at pH 4.0)
Temperature optimum: 35 °C
Temperature range: 25-55 °C (about 75% activity 25°C, about 80% activity 30°C, 100% activity at 35°C, about 80% activity 40°C, about 60% activity 45°C, about 50% activity 50°C, about 45% activity 55°C. At 60°C, the activity of the enzyme is completely lost)
Thermal stability: 60 °C (at 60°C, the activity of the enzyme is completely lost)
Purification: ammonium sulfate precipitation and Sephacryl S-300 gel filtration

Choi, J.; Lee, H.; Kim, S. Purification and antithrombotic activity of wulfase, a fibrinolytic enzyme from the fruit bodies of the edible and medicinal mushroom Sparassis crispa Wulf. ex. Fr (2016), Appl. Biochem. Microbiol., 52, 608-614 .
Organisms: Sparassis crispa
Substrates and products: fibrin clot + H2O -> ? (the enzyme induces inhibition of fibrin clot formation in a concentration-dependent manner)
Function: metabolism (the enzyme can inhibit activities of factor Xa and thrombin); physiological function (the enzyme inhibits fibrin polymer formation (anticoagulant effect))
Source tissue: fruit body
Subunits: x * 90000, SDS-PAGE
Purification: DEAE Sepharose column chromatography and Q Sepharose column chromatography
Application: medicine (the enzyme is useful for reducing or preventing thrombotic challenge)

Verma, P.; Chatterjee, S.; Keziah, M.S.; Devi, S.C. Fibrinolytic protease from marine Streptomyces rubiginosus VITPSS1 (2018), Cardiovasc. Hematol. Agents Med. Chem., 16, 44-55 .
Organisms: Streptomyces rubiginosus, Streptomyces rubiginosus VITPSS1
Natural substrates and products: fibrinogen + H2O -> fibrin + ? [Streptomyces rubiginosus, Streptomyces rubiginosus VITPSS1]
Substrates and products: casein + H2O -> ? [Streptomyces rubiginosus, Streptomyces rubiginosus VITPSS1]
Subunits: x * 45000, SDS-PAGE [Streptomyces rubiginosus]
pH optimum: 7.2 [Streptomyces rubiginosus]
Temperature optimum: 37 °C [Streptomyces rubiginosus]
Purification: ammonium sulfate precipitation and Sephadex G-100 gel filtration [Streptomyces rubiginosus]

Yogesh, D.; Halami, P. Evidence that multiple proteases of Bacillus subtilis can degrade fibrin and fibrinogen (2015), Int. Food Res. J., 22, 1662-1667 .
Organisms: Bacillus subtilis, Bacillus subtilis BR21
Substrates and products: azocasein + H2O -> ? [Bacillus subtilis, Bacillus subtilis BR21]; Fibrin + H2O -> ? (the enzyme degrades all the four peptide chains of fibrin rapidly) [Bacillus subtilis, Bacillus subtilis BR21]; fibrinogen + H2O -> fibrin + ? (the enzyme degrades only Aalpha and Bbeta chains of fibrinogen) [Bacillus subtilis, Bacillus subtilis BR21]
Inhibitors (-): dithiothreitol (75% residual activity at 10 mM) [Bacillus subtilis]; DMSO (98.14% residual activity at 10 mM) [Bacillus subtilis]; EDTA (67.85% residual activity at 5 mM) [Bacillus subtilis]; iodoacetic acid (96.42% residual activity at 10 mM) [Bacillus subtilis]; phenylmethylsulfonyl fluoride (42.85% residual activity at 5 mM) [Bacillus subtilis]

Sun, Z.; Liu, P.; Cheng, G.; Zhang, B.; Dong, W.; Su, X.; Huang, Y.; Cui, Z.; Kong, Y. A fibrinolytic protease AfeE from Streptomyces sp. CC5, with potent thrombolytic activity in a mouse model (2016), Int. J. Biol. Macromol., 85, 346-354 .
Organisms: Streptomyces sp. CC5
Substrates and products: albumin from chicken egg + H2O -> ? (lowest activity); Bovine serum albumin + H2O -> ?; D-Ile-Pro-Arg-4-nitroanilide + H2O -> D-Ile-Pro-Arg + 4-nitroaniline; D-Phe-Pip-Arg-4-nitroanilide + H2O -> D-Phe-Pip-Arg + 4-nitroaniline; D-Val-Leu-Lys-4-nitroanilide + H2O -> D-Val-Leu-Lys + 4-nitroaniline; Fibrin + H2O -> ? (best substrate. The enzyme exhibits about 2fold higher activity for fibrin than fibrinogen. Fibrin can be hydrolyzed completely in about 30 min); fibrinogen + H2O -> fibrin + ? (fibrinogen can be hydrolyzed completely in 4-6 h); Hemoglobin + H2O -> ?; N-succinyl-Ala-Ala-Pro-Phe-4-nitroanilide + H2O -> N-succinyl-Ala-Ala-Pro-Phe + 4-nitroaniline (second best substrate)
Metals and ions: Ca2+ (108.7% activity at 1 mM); Mg2+ (112.6% activity at 1 mM); not influenced by K+
Inhibitors (-): aprotin (84.1% residual activity at 1 mM); Co2+ (60.4% residual activity at 1 mM); Cu2+ (50.1% residual activity at 1 mM); EDTA (77.5% residual activity at 5 mM); EGTA (74.7% residual activity at 5 mM); Fe2+ (77.3% residual activity at 1 mM); leupeptin (98.6% residual activity at 1 mM); Mn2+ (94.2% residual activity at 1 mM); Na+ (97.7% residual activity at 1 mM); pepstatin A (95.2% residual activity at 1 mM); phenylmethylsulfonyl fluoride (18.5% residual activity at 1 mM); Soybean trypsin inhibitor (28.2% residual activity at 1 mM); tosyl-L-lysine chloromethyl ketone (21.3% residual activity at 0.1 mM); tosyl-L-phenylalanine chloromethyl ketone (37.2% residual activity at 0.1 mM); Zn2+ (67.6% residual activity at 1 mM)
Subunits: x * 29984, high resolution mass spectrometry
pH range: 6-12 (the enzyme shows more than 60% activity at pH values ranging from 6.0 to 12.0)
Temperature optimum: 57 °C
Temperature range: 37-60 °C (the enzyme maintains up to 80% of its maximum activity at a temperature range of 37-60°C)
pH stability: 6-12 (the enzyme activity remains stable after 60 min at pH 6.0-12.0)
Thermal stability: 20-70 °C (the enzyme activity remains stable for 60 min at 20-30°C and loses about 50% activity after 60 min at 50°C. After 60 min at 60°C, the enzyme completely loses its activity)
Purification: ammonium sulfate precipitation, HPD-100 macroporous resin column chromatography, 201 × 7 ion-exchange resin column chromatography, and Superdex 200 gel filtration
Application: medicine (the enzyme is a candidate for antithrombotic drug development)

Nascimento, T.; Sales, A.; Porto, C.; Brandao, R.; de Campos-Takaki, G.; Teixeira, J.; Porto, T.; Porto, A.; Converti, A. Purification of a fibrinolytic protease from Mucor subtilissimus UCP 1262 by aqueous two-phase systems (PEG/sulfate) (2016), J. Chromatogr. B Analyt. Technol. Biomed. Life Sci., 1025, 16-24 .
Organisms: Mucor subtilissimus, Mucor subtilissimus UCP 1262
Substrates and products: azocasein + H2O -> ? [Mucor subtilissimus]; Fibrin + H2O -> ? [Mucor subtilissimus]; no activity with Gly-Arg-4-nitroanilide and Nalpha-benzoyl-DL-Arg-4-nitroanilide [Mucor subtilissimus, Mucor subtilissimus UCP 1262]; succinyl-L-Ala-L-Ala-L-Pro-L-Phe-4-nitroanilide + H2O -> succinyl-L-Ala-L-Ala-L-Pro-L-Phe + 4-nitroaniline [Mucor subtilissimus]
Metals and ions: Ca2+ (119.09% activity at 2.5 mM) [Mucor subtilissimus]; Mg2+ (110.91% residual activity at 10 mM) [Mucor subtilissimus]; Mn2+ (109.31% residual activity at 2.5 mM) [Mucor subtilissimus]
Inhibitors (-): Co2+ (61.59% residual activity at 10 mM) [Mucor subtilissimus]; Cu2+ (54.09% residual activity at 10 mM) [Mucor subtilissimus]; Fe2+ (52.95% residual activity at 10 mM) [Mucor subtilissimus]; K+ (93.86% residual activity at 2.5 mM) [Mucor subtilissimus]; not inhibited by EDTA, iodoacetic acid, and 2-mercaptoethanol [Mucor subtilissimus]; Na+ (91.59% residual activity at 2.5 mM) [Mucor subtilissimus]; pepstatin A (91.3% residual activity at 5 mM) [Mucor subtilissimus]; phenylmethylsulfonyl fluoride (complete inhibition at 5 mM) [Mucor subtilissimus]; Zn2+ (30% residual activity at 10 mM) [Mucor subtilissimus]
Subunits: x * 97000, SDS-PAGE [Mucor subtilissimus]
Temperature optimum: 37 °C [Mucor subtilissimus]
Temperature range: 10-60 °C (the enzyme shows more than 80% activity between 10 and 60°C. The enzyme is completely denatured at temperatures above 80°C) [Mucor subtilissimus]
pI: 5.4 (isoelectric focusing) [Mucor subtilissimus]
Thermal stability: 37 °C (at 37°C, the enzyme residual activity is 94 and 68% of the initial one after 120 and 150 min of incubation, respectively) [Mucor subtilissimus]
Purification: aqueous two-phase system with 30% (w/v) polyethylene glycol 6000 and 13.2% (w/v) sodium sulfate [Mucor subtilissimus]

Khobragade, C.; Gophane, S.; Motwani, R. Purification and characterization of extracellular protease from soil isolate Stenotrophomonas maltophilia as novel target for fibrinolysis (2018), J. Microbiol. Biotechnol. Food Sci., 7, 496-502 .
Organisms: Stenotrophomonas maltophilia, Stenotrophomonas maltophilia CNK-7R
Natural substrates and products: fibrinogen + H2O -> fibrin + ? [Stenotrophomonas maltophilia, Stenotrophomonas maltophilia CNK-7R]
Substrates and products: casein + H2O -> ? [Stenotrophomonas maltophilia, Stenotrophomonas maltophilia CNK-7R]
Metals and ions: Ca2+ (105% activity at 5 mM) [Stenotrophomonas maltophilia]; K+ (114% activity at 5 mM) [Stenotrophomonas maltophilia]; Mg2+ (112% activity at 5 mM) [Stenotrophomonas maltophilia]; Na+ (112% activity at 5 mM) [Stenotrophomonas maltophilia]
Inhibitors (-): Cu2+ (5.0% residual activity at 5 mM) [Stenotrophomonas maltophilia]; EDTA (6.25% residual activity at 5 mM) [Stenotrophomonas maltophilia]; Hg2+ (17% residual activity at 5 mM) [Stenotrophomonas maltophilia]; Zn2+ (11% residual activity at 5 mM) [Stenotrophomonas maltophilia]
Localisation: extracellular [Stenotrophomonas maltophilia]
Subunits: monomer (1 * 47000, SDS-PAGE) [Stenotrophomonas maltophilia]
Molecular weight: 47000 Da (gel filtration) [Stenotrophomonas maltophilia]
pH optimum: 8 [Stenotrophomonas maltophilia]
Temperature optimum: 40 °C [Stenotrophomonas maltophilia]
Purification: ammonium sulfate precipitation, dialysis and DEAE-cellulose column chromatography [Stenotrophomonas maltophilia]

Liu, X.; Kopparapu, N.; Zheng, H.; Katrolia, P.; Deng, Y.; Zheng, X. Purification and characterization of a fibrinolytic enzyme from the food-grade fungus, Neurospora sitophila (2016), J. Mol. Catal. B, 134, 98-104 .
Organisms: Neurospora sitophila
Natural substrates and products: fibrinogen + H2O -> fibrin + ? (the alpha-chain of fibrinogen is degraded very quickly within 5 min, followed by beta-chain in 1 h whereas the gamma-chain is degraded in 2 h); plasminogen + H2O -> plasmin + ?
Metals and ions: Ca2+ (390% activity at 5 mM); Co2+ (114% activity at 5 mM); Fe2+ (106% activity at 5 mM); K+ (144% activity at 5 mM); Mg2+ (208% activity at 5 mM); Mn2+ (168% activity at 5 mM); Na+ (219% activity at 5 mM); Zn2+ (122% activity at 5 mM)
Activators (+): 2-mercaptoethanol (146% activity at 0.5% (v/v)); gelatin (121% activity at 1% (v/v)); glycerol (129% activity at 30% (v/v))
Inhibitors (-): acetone (complete inhibition at 10% (v/v)); Aprotinin (82.3% residual activity at 5 mM); bovine serum albumin (complete inhibition at 1% (w/v)); Cu2+ (61.2% residual activity at 5 mM); cysteine (47.4% residual activity at 20 mM); EDTA (13.5% residual activity at 5 mM); Fe3+ (complete inhibition at 5 mM); L-lysine (38.5% residual activity at 5 mM); oxidized glutathione (complete inhibition at 5 mM); pepstatin (71.5% residual activity at 2.5 mM); peptone (61.5% residual activity at 1% (w/v)); phenylmethane sulfonyl fluoride; reduced glutathione (complete inhibition at 5 mM); SDS (complete inhibition at 0.1% (w/v)); Soybean trypsin inhibitor (complete inhibition at 2 mM); tosyl-phenylalanine chloromethyl ketone (76.2% residual activity at 5 mM); Urea (complete inhibition at 8 M)
Post-translational modification: glycoprotein
Subunits: monomer (1 * 34000, SDS-PAGE)
Molecular weight: 34000 Da (gel filtration)
pH optimum: 7.6
pH range: 5.2-8.8 (more than 60% activity between pH 5.2 and 8.8)
Temperature optimum: 41 °C
Temperature range: 23-46 °C (more than 50% activity between 23 and 46°C)
pI: 9.3 (isoelectric focusing)
pH stability: 5-11 (the enzyme remains stable for 2 h at pH 5.0-11.0, retaining more than 80% activity)
Thermal stability: 23-60 °C (the enzyme is highly thermostable up to 52°C retaining more than 40% of its initial activity when incubated at 23-60°C for 1 h and 2 h)
Purification: ammonium sulfate precipitation, octyl Sepharose column chromatography, SP Sepharose column chromatography, Sephadex G-25 gel filtration, and Superdex 75 gel filtration

de Souza, F.; Sales, A.; Costa e Silva, P.; Bezerra, R.; de Medeiros e Silva, G.; de Araújo, J.; de Campos Takaki, G.; Porto, T.; Teixeira, J.; Porto, A. Optimization of production, biochemical characterization and in vitro evaluation of the therapeutic potential of fibrinolytic enzymes from a new Bacillus amyloliquefaciens (2016), Macromol. Res., 24, 587-595 .
Organisms: Bacillus amyloliquefaciens, Bacillus amyloliquefaciens UFPEDA 485
Substrates and products: fibrinogen + H2O -> fibrin + ? (the highest fibrinolytic activity and a degradation of blood clot in vitro of 62% are obtained in a medium with 2% (w/v) soybean flour and 1% (w/v) D-glucose at 200 rpm after 48 h of cultivation, at pH 7.2 and 37°C) [Bacillus amyloliquefaciens, Bacillus amyloliquefaciens UFPEDA 485]
Metals and ions: Ca2+ (110% activity at 5 mM) [Bacillus amyloliquefaciens]
Inhibitors (-): 2-mercaptoethanol (36.2% residual activity at 5 mM) [Bacillus amyloliquefaciens]; Co2+ (48.3% residual activity at 5 mM) [Bacillus amyloliquefaciens]; Cu2+ (50% residual activity at 5 mM) [Bacillus amyloliquefaciens]; EDTA (10.4% residual activity at 5 mM) [Bacillus amyloliquefaciens]; Fe2+ (6.82% residual activity at 5 mM) [Bacillus amyloliquefaciens]; K+ (98.6% residual activity at 5 mM) [Bacillus amyloliquefaciens]; Mg2+ (96.8% residual activity at 5 mM) [Bacillus amyloliquefaciens]; pepstatin A (48.2% residual activity at 5 mM) [Bacillus amyloliquefaciens]; phenylmethylsulfonyl fluoride (8.48% residual activity at 5 mM) [Bacillus amyloliquefaciens]; Zn2+ (52.6% residual activity at 5 mM) [Bacillus amyloliquefaciens]
IC50: 5 mM for Cu2+ (at pH 7.0 and 37°C) [Bacillus amyloliquefaciens]
pH optimum: 7 [Bacillus amyloliquefaciens]
Temperature optimum: 37 °C [Bacillus amyloliquefaciens]
pH stability: 7 (after incubation for 12 h, the enzyme retains 82.89% of its activity at pH 7.0, 66.03% at pH 8.0, and 50% at pH 6.0 and 9.0 after 8 h of incubation, respectively) [Bacillus amyloliquefaciens]
Thermal stability: 37 °C (after 12 h of incubation, the enzyme remains stable at 4, 25 and 37°C, maintaining activities of 96.04, 95.88, and 98.26%, respectively, and maintains 58.84% of its activity at 40°C) [Bacillus amyloliquefaciens]

D, D.; S, J.N.; S, M.K.; C, S.D. Novel fibrinolytic protease producing Streptomyces radiopugnans VITSD8 from marine sponges (2019), Mar. Drugs, 17, 164 .
Organisms: Streptomyces radiopugnans, Streptomyces radiopugnans VITSD8
Substrates and products: casein + H2O -> ? [Streptomyces radiopugnans, Streptomyces radiopugnans VITSD8]; Fibrin + H2O -> ? [Streptomyces radiopugnans, Streptomyces radiopugnans VITSD8]
Subunits: monomer (1 * 38000, SDS-PAGE) [Streptomyces radiopugnans]
Molecular weight: 38000 Da (gel filtration) [Streptomyces radiopugnans]
Purification: ammonium sulfate precipitation and Poros-HQ ion-exchange column chromatography and Sephadex G100 gel filtration [Streptomyces radiopugnans]

Enzyme: EC 3.4.24.72: fibrolase.
Majumdar 2014, Names used: brevithrombolase [Brevibacillus brevis]
Choi 2014, Names used: fibrinolytic protease; starase
Bi 2013, Names used: fibrinolytic protease; UFEIII
Bajaj 2014, Names used: fibrinolytic protease [Bacillus subtilis]
Silva 2015, Names used: fibrinolytic protease
Bagchi 2016, Names used: fibrinolytic protease
Taneja 2017, Names used: fibrinolytic protease
Silva 2016, Names used: fibrinolytic enzyme
Xiao 2015, Names used: broad bean-fibrinolytic enzyme [Bacillus amyloliquefaciens]; fibrinolytic enzyme [Bacillus amyloliquefaciens]
Meshram 2017, Names used: fibrinolytic protease
Choi 2016, Names used: fibrinolytic enzyme; wulfase
Verma 2018, Names used: fibrinolytic protease [Streptomyces rubiginosus]
Yogesh 2015, Names used: fibrinolytic enzyme [Bacillus subtilis]; fibrinolytic protease [Bacillus subtilis]
Sun 2016, Protein: A0A0A7W604
Sun 2016, Names used: AfeE; fibrinolytic protease
Nascimento 2016, Names used: fibrinolytic protease [Mucor subtilissimus]
Khobragade 2018, Names used: fibrinolytic protease [Stenotrophomonas maltophilia]
Liu 2016, Names used: fibrinolytic protease
de Souza 2016, Names used: fibrinolytic protease [Bacillus amyloliquefaciens]
D 2019, Names used: fibrinolytic protease [Streptomyces radiopugnans]